Type: protein
Organism: Homo sapiens

Curated causal relations that act on it:
- TNF (Tumor necrosis factor) up-regulates the activity of [this protein] (indirect).
  Evidence (PMID 26112872; Mus musculus, cerebral cortical neuron): TNF-α increases Na(+) currents by accelerating the channel activation as well as increasing the expression of VGSCs in a mechanism dependent upon NF-κB and p38 MAPK signal pathways in CNS neurons. TNF-α increased Na(+) currents by accelerating the activation of VGSCs. The threshold for action potential (AP) was decreased and firing rate were increased. VGSCs were up-regulated at both the mRNA and protein levels.
- TNF (Tumor necrosis factor) increases the expression of [this protein] by transcriptional regulation (indirect).
  Evidence (PMID 26112872; Mus musculus, cerebral cortical neuron): TNF-α increases Na(+) currents by accelerating the channel activation as well as increasing the expression of VGSCs in a mechanism dependent upon NF-κB and p38 MAPK signal pathways in CNS neurons. TNF-α increased Na(+) currents by accelerating the activation of VGSCs. The threshold for action potential (AP) was decreased and firing rate were increased. VGSCs were up-regulated at both the mRNA and protein levels.
- FGF11 (Fibroblast growth factor 11) down-regulates the activity of [this protein] by binding.
  Evidence (PMID 20679355; Homo sapiens, neuron): Sodium channel fast inactivation is modulated by alpha subunit interaction with a family of cytoplasmic proteins termed fibroblast growth factor homologous factors (FHFs). In this paper, we report that all A-type FHFs exert rapid onset long-term inactivation on Nav1.6 and other sodium channels.
- FGF12 (Fibroblast growth factor 12) down-regulates the activity of [this protein] by binding.
  Evidence (PMID 20679355; Homo sapiens, neuron): Sodium channel fast inactivation is modulated by alpha subunit interaction with a family of cytoplasmic proteins termed fibroblast growth factor homologous factors (FHFs). In this paper, we report that all A-type FHFs exert rapid onset long-term inactivation on Nav1.6 and other sodium channels.
- FGF13 (Fibroblast growth factor 13) down-regulates the activity of [this protein] by binding.
  Evidence (PMID 20679355; Homo sapiens, neuron): Sodium channel fast inactivation is modulated by alpha subunit interaction with a family of cytoplasmic proteins termed fibroblast growth factor homologous factors (FHFs). In this paper, we report that all A-type FHFs exert rapid onset long-term inactivation on Nav1.6 and other sodium channels.
- FGF14 (Fibroblast growth factor 14) down-regulates the activity of [this protein] by binding.
  Evidence (PMID 20679355; Homo sapiens, neuron): Sodium channel fast inactivation is modulated by alpha subunit interaction with a family of cytoplasmic proteins termed fibroblast growth factor homologous factors (FHFs). In this paper, we report that all A-type FHFs exert rapid onset long-term inactivation on Nav1.6 and other sodium channels.
- ESR1 (Estrogen receptor) represses the expression of [this protein] by transcriptional regulation (indirect).
  Evidence (PMID 22169964; Mus musculus, neuron, spinal ganglion): 17β-Estradiol regulates the gene expression of voltage-gated sodium channels. . In this study, we investigate the mRNA expressions of Nav channel subtypes mediated differentially by the ERs in the DRGs of wild-type (WT) and estrogen receptor knockout (αERKO and βERKO) mice. In the present study, by means of quantitative real-time PCR, we found that the expressions of Nav1.1, Nav1.7, Nav1.8, and Nav1.9 subtypes were elevated in αERKO and βERKO mice
- ESR2 (Estrogen receptor beta) represses the expression of [this protein] by transcriptional regulation (indirect).
  Evidence (PMID 22169964; Mus musculus, neuron, spinal ganglion): 17β-Estradiol regulates the gene expression of voltage-gated sodium channels. . In this study, we investigate the mRNA expressions of Nav channel subtypes mediated differentially by the ERs in the DRGs of wild-type (WT) and estrogen receptor knockout (αERKO and βERKO) mice. In the present study, by means of quantitative real-time PCR, we found that the expressions of Nav1.1, Nav1.7, Nav1.8, and Nav1.9 subtypes were elevated in αERKO and βERKO mice
- IL10 (Interleukin-10) represses the expression of [this protein] by transcriptional regulation (indirect).
  Evidence (PMID 23357618; Rattus norvegicus): Interleukin-10 down-regulates voltage gated sodium channels in rat dorsal root ganglion neurons. Consistent with the electrophysiological results, real-time PCR and western blot revealed that IL-10 (200 pg/ml) down-regulated VGSCs in both mRNA and protein levels and reversed the up-regulation of VGSCs by TNF-α.
- NEDD4L (E3 ubiquitin-protein ligase NEDD4-like) destabilizes [this protein] by ubiquitination.
  Evidence (PMID 23778145; Mus musculus, neuron): The control of Nav density at the cell membrane is crucial to ensuring normal neuronal excitability. Navs are subject to posttranslational modifications that may influence their cell membrane availability. Ubiquitylation is a key process that orchestrates the internalization and subsequent degradation or recycling of Navs. This is accomplished by ubiquitin protein ligases, such as NEDD4-2 (neuronal precursor cell expressed developmentally downregulated-4 type 2).

Regulated entity: SCN11A
Identifier: Q9UI33
Protein name: Sodium channel protein type 11 subunit alpha